Relations between molecules in a Homo sapiens pathway from HumanCyc.
The pairs below are inferred automatically from reactions and complexes. Any citations are for those, not for the pair itself.

2-oxoglutarate(2-) is consumed under control of TAT [PMID 1973834, 6128088, 7999802, 16602095, 16640556, 21153519].
L-tyrosine zwitterion is consumed under control of TAT [PMID 6128088, 7999802, 16602095, 16640556, 21153519].
Each of (R)-3-(4-hydroxyphenyl)lactate, trans-4-coumaroyl-CoA(4-) is used to produce (R)-3-(4-hydroxyphenyl)lactoyl-CoA(4-), trans-4-coumarate.
trans-4-coumarate is used to produce 4-hydroxybenzaldehyde, acetate.
2-oxoglutarate(2-) is used to produce L-glutamate(1-) [PMID 429360, 454616, 754189, 1737786, 1931970, 1973834 and 49 more]; 3-(4-hydroxyphenyl)pyruvate [PMID 1973834, 16602095, 16640556, 21153519].
4-hydroxybenzaldehyde is used to produce 4-hydroxybenzoic acid.
3-(4-hydroxyphenyl)pyruvate is used to produce (R)-3-(4-hydroxyphenyl)lactate.
L-tyrosine zwitterion is used to produce 3-(4-hydroxyphenyl)pyruvate, L-glutamate(1-) [PMID 16602095, 16640556, 21153519].
TAT controls production of 3-(4-hydroxyphenyl)pyruvate, L-glutamate(1-) [PMID 1973834, 6128088, 7999802, 16602095, 16640556, 21153519].
(R)-3-(4-hydroxyphenyl)lactate reacts with trans-4-coumaroyl-CoA(4-).
2-oxoglutarate(2-) reacts with L-tyrosine zwitterion [PMID 16602095, 16640556, 21153519].

Genes (1): TAT
Small molecules (11): (R)-3-(4-hydroxyphenyl)lactate; (R)-3-(4-hydroxyphenyl)lactoyl-CoA(4-); 2-oxoglutarate(2-); 3-(4-hydroxyphenyl)pyruvate; 4-hydroxybenzaldehyde; 4-hydroxybenzoic acid; L-glutamate(1-); L-tyrosine zwitterion; acetate; trans-4-coumarate; trans-4-coumaroyl-CoA(4-)

Pathway: 4-hydroxybenzoate biosynthesis